Regulon: NagR regulon
Organism: Bifidobacterium longum subsp. infantis ATCC 15697
Source: RegPrecise 3
Regulator type: Transcription factor
Size: 11 genes in 4 operons
Method: comparative genomics reconstruction; positions are relative to the first gene's start codon
Biological process: Lacto-N-biose utilization; Galacto-N-biose utilization
Effector: N-acetylglucosamine-6-phosphate
Regulator family: ROK
Regulator locus tag: Blon_0880
Regulog: NagR - Bifidobacteriaceae

Regulated operons:
- lnbA-lnbB-lnbC-lnpA-nahK-galT2-galE2. Sites: GTGAGTTAATGAAATGAACAAAC at -175 (score 4); AATTGTTAGTTGGGTTGACAATA at -95 (score 4.9); TTTTGATGATCAACCTCACAAAG at -31 (score 4.1). Genes: lnbA (Blon_2177): Predicted galacto-N-biose-/lacto-N-biose ABC transporter, substrate-binding protein; lnbB (Blon_2176): Predicted galacto-N-biose-/lacto-N-biose ABC transporter, permease component 1; lnbC (Blon_2175): Predicted galacto-N-biose-/lacto-N-biose ABC transporter, permease component 2; lnpA (Blon_2174): 1,3-beta-galactosyl-N-acetylhexosamine phosphorylase (EC:2.4.1.211); nahK (Blon_2173): N-acetylhexosamine 1-kinase (EC:2.7.1.162); galT2 (Blon_2172): UDP-glucose--hexose-1-phosphate uridylyltransferase (EC:2.7.7.12); galE2 (Blon_2171): UDP-glucose 4-epimerase (EC 5.1.3.2).
- nagK. Site: ATTTGTTAAGATAGTTGTCAATA at -78 (score 5.3). Genes: nagK (Blon_0879): Predicted N-acetyl-glucosamine kinase, ROK family (EC 2.7.1.59).
- nagR. Sites: ATTTGTTAATGATACTAACAATT at -191 (score 6.5); ATTGGTGAAGTTTCATAACAATT at -109 (score 5.5). Genes: nagR (Blon_0880): Transciptional regulator of lacto-N-biose and galacto-N-biose utilization, ROK family.
- nagB-nagA. Sites: AATTGTTATGAAACTTCACCAAT at -251 (score 5.5); AATTGTTAGTATCATTAACAAAT at -169 (score 6.5). Genes: nagB (Blon_0881): Glucosamine-6-phosphate deaminase (EC 3.5.99.6); nagA (Blon_0882): N-acetylglucosamine-6-phosphate deacetylase (EC 3.5.1.25).
